7,8-dihydroneopterin triphosphate biosynthesis in Enterobacter sp. (strain 638)

Class: Cofactor biosynthesis

Sub-pathway: 7,8-dihydroneopterin triphosphate from GTP
Step 1 of 1: GTP cyclohydrolase 1, gene folE (Ent638_2753), UniProt A4WCI8, EC 3.5.4.16
  GTP + H2O = 7,8-dihydroneopterin 3'-triphosphate + formate + H(+) [RHEA:17473]
  Evidence for the pathway: by sequence model
